Protein: SDHA (succinate dehydrogenase complex flavoprotein subunit A)
Species: Homo sapiens
Database: PhosphoSitePlus regulatory sites
Protein type: Carbohydrate Metabolism - citrate (TCA) cycle; EC 1.3.5.1; Energy Metabolism - oxidative phosphorylation; Mitochondrial; Oxidoreductase; Tumor suppressor
UniProt: P31040

Modified sites with a known effect (2):
- K179 acetylation: AFGGQSLkFGKGGQA | domain FAD_binding_2 | function: enzymatic activity, inhibited | PMID 26998524
- Y215 phosphorylation: SLRYDTSyFVEYFAL | domain FAD_binding_2 | process: apoptosis, inhibited | PMID 22823520
